A compound

[Properties]
Formula: C6H10O7
Exact mass: 194.0427
Mol weight: 194.14

[Classification]
Compounds with biological roles > Carbohydrates > Monosaccharides > Sugar acids

Name of this compound: L-Guluronic acid
KEGG compound C06477

[Cross-references]
CAS: 1986-15-8
PubChem: 8709
ChEBI: 182510 28378
PDB-CCD: LGU[PDBj]
NIKKAJI: J555.848D
